MNXR202407: reaction in the MetaNetX namespace

Reaction: 2-oxoglutarate (MNXM1368744) + (11R)-methyl carlactonoate (MNXM1378838) + O2 (MNXM735438) = (11R)-hydroxymethyl carlactonoate (MNXM1378841) + CO2 (MNXM13) + succinate (MNXM25)
Mass and charge balanced.
Compounds:
- 2-oxoglutarate (MNXM1368744; chebi:16810), C5H4O5, charge -2, SMILES O=C([O-])CCC(=O)C(=O)[O-]
- (11R)-methyl carlactonoate (MNXM1378838; chebi:194506), C20H26O5, charge 0, SMILES COC(=O)C(/C=C/C1=C(C)CCCC1(C)C)=C/O[C@H]1C=C(C)C(=O)O1
- O2 (MNXM735438; chebi:15379), O2, charge 0, SMILES O=O
- (11R)-hydroxymethyl carlactonoate (MNXM1378841; chebi:194512), C20H26O6, charge 0, SMILES CC1=C[C@H](O/C=C(\C=C\C2=C(C)CCCC2(C)C)C(=O)OCO)OC1=O
- CO2 (MNXM13; chebi:16526), CO2, charge 0, SMILES O=C=O
- succinate (MNXM25; chebi:30031), C4H4O4, charge -2, SMILES O=C([O-])CCC(=O)[O-]

The same reaction in each source database:
- Rhea 76107: (11R)-methyl carlactonoate + 2-oxoglutarate + O2 = (11R)-hydroxymethyl carlactonoate + succinate + CO2
